TAF4: pathway-derived functional interactions
Reactome functional interaction network. Organism: Homo sapiens.

TAF4 acts on [catalysis] TP53.
TAF4 is acted on by [catalysis, same complex, shared input] CCNH, CDK7, ERCC2, ERCC3, GTF2F1, GTF2F2, GTF2H1, GTF2H2, GTF2H3, GTF2H4, GTF2H5, MNAT1, POLR2A, POLR2B, POLR2C, POLR2D, POLR2E, POLR2F, POLR2G, POLR2H, POLR2I, POLR2J, POLR2K, POLR2L.
TAF4 is functionally linked, without direction, to [same complex, shared input] GTF2A1, GTF2A2, GTF2B, GTF2E1, GTF2E2.
TAF4 is functionally linked, without direction, to [same complex] HTT, TAF1, TAF10, TAF11, TAF12, TAF13, TAF15, TAF1L, TAF2, TAF3, TAF4B, TAF5, TAF6, TAF7, TAF9, TAF9B, TBP.